# SLC24A4
Type: protein
Organism: Homo sapiens
Identifier: Q8NFF2
Protein name: Sodium/potassium/calcium exchanger 4

Targets:
SLC24A4 up-regulates the quantity of sodium(1+) (chemical) by relocalization. PMID 30173760
SLC24A4 down-regulates the quantity of calcium(2+) (small molecule) by relocalization. PMID 30173760
SLC24A4 down-regulates the quantity of potassium(1+) (small molecule) by relocalization. PMID 30173760